acetylleucyl-leucyl-norleucinal
Rattus norvegicus, Comparative Toxicogenomics Database, MeSH C063261

Acetylleucyl-leucyl-norleucinal results in decreased secretion of protein:
- Ins1 (PMID 15618349)

Acetylleucyl-leucyl-norleucinal results in increased expression of protein:
- Mapk8ip1 (PMID 15618349)

Interactions in context:
- acetylleucyl-leucyl-norleucinal inhibits the reaction [manganese chloride results in increased degradation of SLC38A3 protein] (PMID 20737472)
- acetylleucyl-leucyl-norleucinal inhibits the reaction [Doxorubicin results in increased degradation of TTN protein] (PMID 22532871)

Effects on cell and tissue processes:
- acetylleucyl-leucyl-norleucinal inhibits the reaction [Dexamethasone results in increased cell death], in Muscle, Skeletal, Cells, Cultured (PMID 12953835)
